Phorbol Esters
Papio, Comparative Toxicogenomics Database, MeSH D010703

Phorbol Esters results in increased expression of mRNA:
- PLAT (PMID 1310687)

Phorbol Esters results in increased expression of protein:
- PLAT (PMID 1310687)

Interactions in context:
- Heparin inhibits the reaction [Phorbol Esters results in increased expression of PLAT mRNA] (PMID 1310687)
- Heparin inhibits the reaction [Phorbol Esters results in increased expression of PLAT protein] (PMID 1310687)
- Staurosporine inhibits the reaction [Phorbol Esters results in increased expression of PLAT mRNA] (PMID 1310687)
- Staurosporine inhibits the reaction [Phorbol Esters results in increased expression of PLAT protein] (PMID 1310687)

Effects on cell and tissue processes:
- Heparin inhibits the reaction [Phorbol Esters results in increased cell population proliferation], in Myocytes, Smooth Muscle, Cells, Cultured (PMID 1310687)
- Phorbol Esters results in increased cell population proliferation, in Myocytes, Smooth Muscle, Cells, Cultured (PMID 1310687)
